Cntn6
Organism: Rattus norvegicus
Protein name: Contactin-6

Receptors in cell-cell communication lists:
1. Notch1 (Neurogenic locus notch homolog protein 1): listed by ConnectomeDB2025; PMID 15082708
2. Ptprg: listed by ConnectomeDB2025; inferred from the human pair; PMID 20133774